tissue inhibitor of metalloproteinase 2 (TIMP2)
Organism: Homo sapiens

Receptors in cell-cell communication lists:
1. xxx: listed by Kirouac 2010